# cellulose degradation locus of uncultured bacterium Contig196 (PUL0222)

Experimentally studied polysaccharide utilization locus (dbCAN-PUL).
Substrate: cellulose
Direction: degradation
Organism: uncultured bacterium Contig196
Genome: KC246824.1, 16752-27980
Loci: AHF25220.1-AHF25226.1
Evidence: fosmid library screen
PMID: 24223817
CAZyme families: GH26,GH5_4,GH5_7
Paper: Metagenomic insights into the carbohydrate-active enzymes carried by the microorganisms adhering to solid digesta in the rumen of cows. 24223817, PLoS One. 2013 Nov 5;8(11):e78507. doi: 10.1371/journal.pone.0078507. eCollection 2013.

The ruminal microbial community is a unique source of enzymes that underpin the conversion of cellulosic biomass. In this study, the microbial consortia adherent on solid digesta in the rumen of Jersey cattle were subjected to an activity-based metagenomic study to explore the genetic diversity of carbohydrolytic enzymes in Jersey cows, with a particular focus on cellulases and xylanases. Pyrosequencing and bioinformatic analyses of 120 carbohydrate-active fosmids identified genes encoding 575 putative Carbohydrate-Active Enzymes (CAZymes) and proteins putatively related to transcriptional regulation, transporters, and signal transduction coupled with polysaccharide degradation and metabolism. Most of these genes shared little similarity to sequences archived in databases. Genes that were predicted to encode glycoside hydrolases (GH) involved in xylan and cellulose hydrolysis (e.g., GH3, 5, 9, 10, 39 and 43) were well represented. A new subfamily (S-8) of GH5 was identified from contigs assigned to Firmicutes. These subfamilies of GH5 proteins also showed significant phylum-dependent distribution. A number of polysaccharide utilization loci (PULs) were found, and two of them contained genes encoding Sus-like proteins and cellulases that have not been reported in previous metagenomic studies of samples from the rumens of cows or other herbivores. Comparison with the large metagenomic datasets previously reported of other ruminant species (or cattle breeds) and wallabies showed that the rumen microbiome of Jersey cows might contain differing CAZymes. Future studies are needed to further explore how host genetics and diets affect the diversity and distribution of CAZymes and utilization of plant cell wall materials.

Genes in order:

AHF25220.1, 1-1290 (+): CAZyme, GH5_7
cellulase, 1373-2944 (-): CAZyme, GH5_4
AHF25222.1, 3087-4400 (-): CAZyme, GH26
AHF25223.1, 4624-6483 (-): putative polygalacturonase
AHF25224.1, 6497-7756 (-): hypothetical protein
AHF25225.1, 7814-9556 (-): transporter, TC 8.A.46.1.5
AHF25226.1, 9577-11229 (-): transporter, TC 1.B.14.6.1